MIBiG BGC0001058: zorbamycin

Organism: Streptomyces flavoviridis (NCBI taxon 28893)
Biosynthetic class: NRPS, Type I; PKS, Type I; saccharide, hybrid/tailoring
Locus: EU670723.1. Evidence linking the locus to the compound: Knock-out studies
Annotation: completeness complete, quality questionable.

Compounds
- zorbamycin: C55H85N19O21S2, 1411.5609 Da; SMILES [H][C@](N)(CN[C@@]([H])(CC(N)=O)C1=NC(N)=C(C)C(=N1)C(=O)N[C@]([H])(C(=O)N[C@]([H])(CCO)[C@@]([H])(O)[C@]([H])(C)C(=O)N[C@]([H])(C(=O)NCCC1=N[C@]([H])(CS1)C1=NC(=CS1)C(=O)NCCC(N)=N)C(C)(C)O)[C@@]([H])(O[C@@H]1O[C@@H](C)[C@@H](O)[C@H](O)[C@@H]1O[C@H]1O[C@H](CO)[C@@H](O)[C@H](OC(N)=O)[C@@H]1O)C1=CNC=N1)C(N)=O; bioactivity: cytotoxic; database ids npatlas:NPA08777, pubchem:70697970

Assembly line
Module 1 on zbmVI (PKS trans at starter): ligase - ACP
Module 2 on zbmVI (NRPS type1): condensation (LCL) - adenylation selecting serine [Sequence-based prediction]
Module 3 on zbmVI, zbmV (NRPS type1): condensation (DCL) - adenylation selecting asparagine [Sequence-based prediction]
Module 4 on zbmX (NRPS type1): condensation (LCL) - adenylation selecting asparagine [Sequence-based prediction]
Module 5 on zbmX (NRPS type1): condensation (DCL) - adenylation selecting histidine [Sequence-based prediction]
Module 6 on zbmIX (NRPS type1): condensation (LCL) - adenylation selecting homoserine [Sequence-based prediction]
Module 7 on zbmVIII (PKS modular): ketosynthase - acyltransferase - ketoreductase (stereochemistry A) - methyltransferase - ACP
Module 8 on zbmVIIb (NRPS type1): adenylation selecting valine [Sequence-based prediction]
Module 9 on zbmIV (NRPS type1): condensation (LCL) - adenylation selecting beta-alanine [Structure-based inference; Homology]
Module 10 on zbmIV (NRPS type1): condensation (Heterocyclization) - adenylation selecting cysteine [Structure-based inference; Homology] - oxidase

Genes, in cluster order
- ACG60741.1: hypothetical protein
- ACG60740.1: conserved hypothetical protein
- ACG60739.1: probable DEAD-box RNA helicase. predicted role: other
- ACG60738.1: putative cold shock protein. predicted role: regulatory
- ACG60737.1: small oligopeptide transporter
- ACG60736.1: putative thioesterase. predicted role: biosynthetic, additional; domain order Thioesterase
- zbm-Orf1 (ACG60742.1): hypothetical protein
- zbm-Orf2 (ACG60743.1): putative dehydrogenase
- zbm-Orf3 (ACG60744.1): putative hydrolase
- zbm-Orf4 (ACG60745.1): acylase
- zbmA (ACG60763.1): zbm binding protein. role: resistance/immunity (shown by other in vivo study)
- zbmVIId (ACG60780.1): acyltransferase. role: scaffold biosynthesis; domain order Thioesterase
- zbmVIIc (ACG60779.1): cytochrome P450. role: precursor biosynthesis; domains p450
- zbmX (ACG60782.1): NRPS(C/A/PCP/C/A/PCP). role: scaffold biosynthesis; domain order Condensation_LCL - AMP-binding - PCP - Condensation_DCL - AMP-binding - PCP
- zbmIX (ACG60773.1): NRPS(C/A/PCP). role: scaffold biosynthesis; domain order Condensation_LCL - AMP-binding - PCP
- zbmVIII (ACG60781.1): PKS(KS/AT/MT/KR/ACP). role: scaffold biosynthesis; domain order PKS_KS(Hybrid-KS) - cMT - PKS_KR - PCP
- zbmVIIa (ACG60777.1): NRPS(C/PCP). role: scaffold biosynthesis; domain order Condensation_LCL - PP-binding
- zbmVI (ACG60776.1): NRPS(AL/ACP/C/A/PCP/C/A). role: scaffold biosynthesis; domain order CAL_domain - PKS_PP - Condensation_LCL - AMP-binding - PCP - Condensation_DCL - AMP-binding
- zbmV (ACG60775.1): NRPS(PCP/C'). role: scaffold biosynthesis; domain order PCP - Condensation_DCL
- zbmG (ACG60768.1): NAD-dependent sugar epimerase. role: precursor biosynthesis; domain order NAD_binding_4
- zbmF (ACG60767.1): glycosyl transferase and hydroxylase. role: tailoring
- zbm-Orf16 (ACG60746.1): Gln-dependent amino transferase. role: scaffold biosynthesis; domains GATase_7, Asn_synthase
- zbmIV (ACG60772.1): NRPS(C/A/PCP/Cy/A/PCP/Cy). role: scaffold biosynthesis; domain order Condensation_LCL - AMP-binding - PCP - Heterocyclization - AMP-binding - PCP - Heterocyclization
- zbmIII (ACG60771.1): NRPS(A/PCP/Ox). role: scaffold biosynthesis; domain order AMP-binding - PP-binding
- zbm-Orf19 (ACG60747.1): oxygenase. role: tailoring; domain order TauD
- zbmII (ACG60770.1): NRPS(C). role: scaffold biosynthesis; domain order Condensation_LCL
- zbm-Orf21 (ACG60748.1): Unknown. predicted role: biosynthetic, additional
- zbmE (ACG60766.1): glycosyl transferase. role: tailoring; domains Glyco_transf_9
- zbmD (ACG60765.1): carbamoyltransferase. role: precursor biosynthesis; domains Carbam_trans_N
- zbmI (ACG60769.1): type II PCP. role: scaffold biosynthesis; domain order PCP
- zbmC (ACG60764.1): NTP-sugar synthase. role: precursor biosynthesis; domains CTP_transf_like
- zbm-Orf26 (ACG60749.1): SAM-dependent oxidase or methyl transferase. role: scaffold biosynthesis; domains PF04055
- zbm-Orf27 (ACG60750.1): ankyrin-like protein
- zbmXI (ACG60783.1): NRPS(C). predicted role: biosynthetic, additional; domain order Condensation_LCL
- zbmVIIb (ACG60778.1): NRPS(A/PCP). predicted role: biosynthetic; domain order AMP-binding - PCP
- zbm-Orf30 (ACG60751.1): alpha-ketoglutarate-dependent hydroxylase. role: tailoring
- zbm-Orf31 (ACG60752.1): NRPS(C). predicted role: biosynthetic, additional; domain order Condensation_LCL
- zbm-Orf32 (ACG60753.1): type II PCP. predicted role: biosynthetic; domain order PCP
- zbm-Orf33 (ACG60754.1): type II PCP. predicted role: biosynthetic, additional; domain order PCP
- zbm-Orf34 (ACG60755.1): acyl-CoA synthetase. predicted role: biosynthetic, additional; domain order AMP-binding
- zbm-Orf35 (ACG60756.1): NRPS(TE). domain order Thioesterase
- zbm-Orf36 (ACG60757.1): ABC transporter. role: transport
- zbm-Orf37 (ACG60758.1): ABC transporter. role: transport
- zbm-Orf38 (ACG60759.1): ABC transporter. role: transport
- zbm-Orf39 (ACG60760.1): biotin synthase. predicted role: biosynthetic, additional; domains PF04055, PF06968
- zbmL (ACG60774.1): GDP-mannose-4,6-dehydratase. role: precursor biosynthesis; domains RmlD_sub_bind
- ACG60761.1: NRPS(C/A). predicted role: biosynthetic; domain order Condensation_LCL - AMP-binding - PCP
- ACG60762.1: amidohydrolase

References: PMID 17311457, PMID 19081934, PMID 21210656, PMID 22831455